Ortholog: RNA-binding protein 6
KEGG ortholog K29038
Symbol: RBM6

Genes in model organisms:
  Homo sapiens (human): RBM6
  Rattus norvegicus (rat): Rbm6
